D-alanine degradation in Shigella boydii serotype 18 (strain CDC 3083-94 / BS512)

Class: Amino-acid degradation

Sub-pathway: NH(3) and pyruvate from D-alanine
Step 1 of 1: D-amino acid dehydrogenase, gene dadA (SbBS512_E1347), UniProt B2TZB5, EC 1.4.99.-
  a D-alpha-amino acid + A + H2O = a 2-oxocarboxylate + AH2 + NH4(+) [RHEA:18125]
  Cofactors: FAD
  Function: Oxidative deamination of D-amino acids.
